Pathway figure: LncRNA-mRNA-network analysis
Paper: Genome-wide analysis of long non-coding RNAs (lncRNAs) in two contrasting rapeseed (Brassica napus L.) genotypes subjected to drought stress and re-watering. Xiaoyu Tan, et al. BMC Plant Biol. 2020;20:81. PMC7032001, F8

Caption: LncRNA-mRNA-network analysis. The circle and rectangle nodes represent lncRNAs and protein-coding genes, respectively. The up-regulated and down-regulated nodes are separately colored in red and green. Edges show regulatory interactions among nodes. a 40 lncRNAs interacted with 36 mRNAs in the meaningful “plant hormone signal transduction” in Q2. b 120 lncRNAs interacted with 51 mRNAs in the meaningful “plant hormone signal transduction” pathway in Qinyou8
